# cardiomyopathy

Organism: Homo sapiens
Source: PhosphoSitePlus disease-associated sites

Proteins with increased modification (2):
- DNM1L (dynamin 1L): S616-p increased; PMID 27739424
- HDAC5 (histone deacetylase 5): S279-p increased (inhibits cardiomyocyte hypertrophy); PMID 20716686

Proteins with decreased modification (1):
- MYBPC3 (myosin binding protein C3): S284-p decreased; S275-p decreased; PMID 20850451
